Reaction: Vanillate + Cob(I)alamin <=> 3,4-Dihydroxybenzoate + Methylcobalamin
KEGG reaction R07668

Equation:
Vanillate + Cob(I)alamin <=> 3,4-Dihydroxybenzoate + Methylcobalamin

Compounds:
- 3,4-Dihydroxybenzoate (C00230, C7H6O4)
- Cob(I)alamin (C00853, C62H89CoN13O14P)
- Methylcobalamin (C06453, C63H91CoN13O14P)
- Vanillate (C06672, C8H8O4)

Substrate-product pairs:
- 3,4-Dihydroxybenzoate / Vanillate (RC00392)
- Cob(I)alamin / Methylcobalamin (RC01144)

Pathways:
- Aminobenzoate degradation (map00627)
- Microbial metabolism in diverse environments (map01120)

Enzymes:
- methoxylated aromatic compound---corrinoid protein Co-methyltransferase (EC 2.1.1.382)
- (EC 2.1.1.-)

Orthologs:
- methoxylated aromatic compound---corrinoid protein Co-methyltransferase (mtvB, mtoB, K25916)

Comment:
- vanillate O-demethylase

Cross-references:
- RHEA: 72330
